CSAD protein (gene CSAD, UniProt Q86V02, HMDBP08998, locus 12q13.11-q14.3)

Organism: Homo sapiens
Type: enzyme
General function: Involved in carboxy-lyase activity
Domains: Pyridoxal_deC (PF00282)

Associated metabolites
Pyridoxal 5'-phosphate

Gene Ontology
Function: binding; catalytic activity; lyase activity; carbon-carbon lyase activity; carboxy-lyase activity; cofactor binding; pyridoxal phosphate binding
Process: metabolic process; cellular metabolic process; organic acid metabolic process; oxoacid metabolic process; carboxylic acid metabolic process

References
PMID 15489334